Pathway figure: Mechanistic Insights and Therapeutic Strategies in Osteoporosis: A Comprehensive Review
Paper: Mechanistic Insights and Therapeutic Strategies in Osteoporosis: A Comprehensive Review. Nyruz Ramadan Elahmer, et al. Biomedicines. 2024 Aug;12(8). PMC11351389, F2
Possible Homo sapiens genes, matched automatically to the figure's text: RUNX2, SP7, BGLAP, FGF23, TIMP2

Caption: RANK/RANKL/OPG signaling pathway
